MNXR162960: Thiamine biosynthesis step ThiI

Reaction: Thiamine biosynthesis intermediate 4 (MNXM1092586) + IscS with bound sulfur (MNXM146402) + NADPH (MNXM738702) = Thiamine biosynthesis intermediate 2 (MNXM1093236) + Thiamine biosynthesis intermediate 5 (MNXM1094291) + NADP(+) (MNXM5) + AMP (MNXM728294)
Not balanced or not checked.
Compounds:
- Thiamine biosynthesis intermediate 4 (MNXM1092586; biggM:athis)
- IscS with bound sulfur (MNXM146402; biggM:iscssh)
- NADPH (MNXM738702; chebi:57783), C21H26N7O17P3, charge -4, SMILES NC(=O)C1=CN([C@@H]2O[C@H](COP(=O)([O-])OP(=O)([O-])OC[C@H]3O[C@@H](N4C=NC5=C4N=CN=C5N)[C@H](OP(=O)([O-])[O-])[C@@H]3O)[C@@H](O)[C@H]2O)C=CC1
- Thiamine biosynthesis intermediate 2 (MNXM1093236; biggM:iscsh)
- Thiamine biosynthesis intermediate 5 (MNXM1094291; biggM:thissh)
- NADP(+) (MNXM5; chebi:58349), C21H25N7O17P3, charge -3, SMILES NC(=O)C1=CC=C[N+]([C@@H]2O[C@H](COP(=O)([O-])OP(=O)([O-])OC[C@H]3O[C@@H](N4C=NC5=C4N=CN=C5N)[C@H](OP(=O)([O-])[O-])[C@@H]3O)[C@@H](O)[C@H]2O)=C1
- AMP (MNXM728294; chebi:456215), C10H12N5O7P, charge -2, SMILES NC1=NC=NC2=C1N=CN2[C@@H]1O[C@H](COP(=O)([O-])[O-])[C@@H](O)[C@H]1O

The same reaction in each source database:
- BiGG THII (Thiamine biosynthesis step ThiI): AMP C10H12N5O7P + Nicotinamide adenine dinucleotide phosphate + Thiamine biosynthesis intermediate 2 + Thiamine biosynthesis intermediate 5 = IscS with bound sulfur + Nicotinamide adenine dinucleotide phosphate - reduced + Thiamine biosynthesis intermediate 4
- BiGG THII_h (Thiamine biosynthesis protein ThiI): AMP C10H12N5O7P + Nicotinamide adenine dinucleotide phosphate + Thiamine biosynthesis intermediate 2 + Thiamine biosynthesis intermediate 5 = Nicotinamide adenine dinucleotide phosphate - reduced + IscS with bound sulfur + Thiamine biosynthesis intermediate 4
